Dbnl (MGI:MGI:700006)
GO-CAM causal activity model. Organism: Mus musculus.

Annotated activities:
- Dbnl has actin binding [direct assay: PMID 10637315]
- Dbnl acts causally upstream of or within not actin filament severing [direct assay: PMID 10637315]
- Dbnl acts causally upstream of or within Rac protein signal transduction [direct assay: PMID 10637315]
- Dbnl acts causally upstream of or within not barbed-end actin filament capping [direct assay: PMID 10637315]
- Dbnl acts causally upstream of or within not actin filament bundle assembly [direct assay: PMID 10637315]
- Dbnl has protein binding; input Fgd1 [physical interaction: PMID 12913069]
- Dbnl has protein binding; input Ankrd54 [physical interaction: PMID 19064729]
- Dbnl has protein domain specific binding [direct assay: PMID 9630982]
Other statements:
- Dbnl (located in cell cortex) [direct assay: PMID 12913069]
- Dbnl (located in cytoplasm) [direct assay: PMID 10637315]
- Dbnl (located in lamellipodium) [direct assay: PMID 12913069]